A KEGG reference pathway (all organisms)

Reaction sequence 1
1. Anthranilate => Catechol. Reaction R00823: Anthranilate + Oxygen + NADH + H+ <=> Catechol + Ammonia + CO2 + NAD+ [EC 1.14.12.1]. Catalysed by anthranilate 1,2-dioxygenase (deaminating, decarboxylating) large subunit (antA, K05599); anthranilate 1,2-dioxygenase (deaminating, decarboxylating) small subunit (antB, K05600); anthranilate 1,2-dioxygenase reductase component (antC, K11311); anthranilate 1,2-dioxygenase large subunit (andAc, K16319); anthranilate 1,2-dioxygenase small subunit (andAd, K16320); anthranilate 1,2-dioxygenase ferredoxin component (andAb, K18248); anthranilate 1,2-dioxygenase ferredoxin reductase component (andAa, K18249). Alternatively: Reaction R00825: Anthranilate + Oxygen + NADPH + H+ <=> Catechol + Ammonia + CO2 + NADP+ [EC 1.14.12.1]. Catalysed by anthranilate 1,2-dioxygenase (deaminating, decarboxylating) large subunit (antA, K05599); anthranilate 1,2-dioxygenase (deaminating, decarboxylating) small subunit (antB, K05600); anthranilate 1,2-dioxygenase reductase component (antC, K11311); anthranilate 1,2-dioxygenase large subunit (andAc, K16319); anthranilate 1,2-dioxygenase small subunit (andAd, K16320); anthranilate 1,2-dioxygenase ferredoxin component (andAb, K18248); anthranilate 1,2-dioxygenase ferredoxin reductase component (andAa, K18249).

Further reactions
* Anthranilate => 2,3-Dihydroxybenzoate. Reaction R00980: Anthranilate + Oxygen + NADPH + H+ <=> 2,3-Dihydroxybenzoate + Ammonia + NADP+ [EC 1.14.13.35]. Enzyme: anthranilate 3-monooxygenase (deaminating).
* 2,3-Dihydroxybenzoate => Catechol. Reaction R00821: 2,3-Dihydroxybenzoate <=> Catechol + CO2 [EC 4.1.1.46]. Catalysed by 2,3-dihydroxybenzoate decarboxylase (DHBD, K14333).
* Anthranilate => Anthraniloyl-CoA. Reaction R00982: ATP + Anthranilate + CoA <=> AMP + Diphosphate + Anthraniloyl-CoA [EC 6.2.1.32]. Catalysed by 2-aminobenzoate-CoA ligase (abmG, K08295).
* Anthraniloyl-CoA => 2-Amino-5-oxocyclohex-1-enecarbonyl-CoA. Reaction R03998: Anthraniloyl-CoA + Oxygen + 2 NADH + 2 H+ <=> 2-Amino-5-oxocyclohex-1-enecarbonyl-CoA + H2O + 2 NAD+ [EC 1.14.13.40]. Catalysed by anthraniloyl-CoA monooxygenase (K09461).
* 2-Amino-5-oxocyclohex-1-enecarbonyl-CoA => 1,4-Cyclohexanedione. Reaction R05546: 2-Amino-5-oxocyclohex-1-enecarbonyl-CoA + 2 H2O <=> 1,4-Cyclohexanedione + Ammonia + CO2 + CoA. Non-enzymatic.
* Anthraniloyl-CoA => 2-Amino-5-oxocyclohex-1-enecarbonyl-CoA. Reaction R03999: Anthraniloyl-CoA + Oxygen + 2 NADPH + 2 H+ <=> 2-Amino-5-oxocyclohex-1-enecarbonyl-CoA + H2O + 2 NADP+ [EC 1.14.13.40]. Catalysed by anthraniloyl-CoA monooxygenase (K09461).
* Anthraniloyl-CoA => Benzoyl-CoA. Reaction R05585: Anthraniloyl-CoA + 2 H+ <=> Benzoyl-CoA + Ammonia [EC 1.4.-.-].
* Benzoyl phosphate => Benzoate. Reaction R01421: Benzoyl phosphate + H2O <=> Benzoate + Orthophosphate [EC 3.6.1.7]. Catalysed by acylphosphatase (acyP, K01512). Genes: human ACYP1, ACYP2; Arabidopsis AT5G03370; E. coli yccX.
* Benzoate => 4-Hydroxybenzoate. Reaction R01295: Benzoate + [Reduced NADPH---hemoprotein reductase] + Oxygen <=> 4-Hydroxybenzoate + [Oxidized NADPH---hemoprotein reductase] + H2O [EC 1.14.14.92]. Catalysed by benzoate 4-monooxygenase (CYP53A1, K07824).
* 4-Hydroxybenzoate => 4-Hydroxybenzoyl-CoA. Reaction R01300: ATP + 4-Hydroxybenzoate + CoA <=> AMP + Diphosphate + 4-Hydroxybenzoyl-CoA [EC 6.2.1.27]. Catalysed by 4-hydroxybenzoate-CoA ligase (hbaA, K04105); 3-hydroxybenzoate/4-hydroxybenzoate---CoA ligase (hcl, K20458).
* 4-Hydroxybenzoyl-CoA => Benzoyl-CoA. Reaction R05316: 4-Hydroxybenzoyl-CoA + Reduced ferredoxin <=> Benzoyl-CoA + Oxidized ferredoxin + H2O [EC 1.1.7.1]. Catalysed by 4-hydroxybenzoyl-CoA reductase subunit gamma (hcrC, hbaB, K04107); 4-hydroxybenzoyl-CoA reductase subunit alpha (hcrA, hbaC, K04108); 4-hydroxybenzoyl-CoA reductase subunit beta (hcrB, hbaD, K04109).
* Benzoate => Benzoyl-CoA. Reaction R01422: ATP + Benzoate + CoA <=> AMP + Diphosphate + Benzoyl-CoA [EC 6.2.1.25]. Catalysed by 4-hydroxybenzoate-CoA ligase (hbaA, K04105); benzoate-CoA ligase (badA, K04110).
* Vanillyl alcohol => 4-Hydroxy-3-methoxy-benzaldehyde. Reaction R02877: Vanillyl alcohol + Oxygen <=> 4-Hydroxy-3-methoxy-benzaldehyde + Hydrogen peroxide [EC 1.1.3.38]. Enzyme: vanillyl-alcohol oxidase.
* 4-Hydroxy-3-methoxy-benzaldehyde => Vanillate. Reaction R05699: 4-Hydroxy-3-methoxy-benzaldehyde + NAD+ + H2O <=> Vanillate + NADH + H+ [EC 1.2.1.67]. Catalysed by vanillin dehydrogenase (vdh, K21802).
* Vanillate => 3,4-Dihydroxybenzoate. Reaction R05274: Vanillate + Oxygen + NADH + H+ <=> 3,4-Dihydroxybenzoate + NAD+ + H2O + Formaldehyde [EC 1.14.13.82]. Catalysed by vanillate monooxygenase (vanA, K03862); vanillate monooxygenase ferredoxin subunit (vanB, K03863).
* 3,4-Dihydroxybenzoate => 4-Carboxy-2-hydroxymuconate semialdehyde. Reaction R01632: 3,4-Dihydroxybenzoate + Oxygen <=> 4-Carboxy-2-hydroxymuconate semialdehyde [EC 1.13.11.8]. Catalysed by protocatechuate 4,5-dioxygenase, alpha chain (ligA, K04100); protocatechuate 4,5-dioxygenase, beta chain (ligB, K04101).
* Vanillate => 3,4-Dihydroxybenzoate. Reaction R07668: Vanillate + Cob(I)alamin <=> 3,4-Dihydroxybenzoate + Methylcobalamin [EC 2.1.1.382, 2.1.1.-]. Catalysed by methoxylated aromatic compound---corrinoid protein Co-methyltransferase (mtvB, mtoB, K25916).
* Vanillate => 3,4-Dihydroxybenzoate. Reaction R10136: Vanillate + Tetrahydrofolate <=> 3,4-Dihydroxybenzoate + 5-Methyltetrahydrofolate [EC 2.1.1.341]. Catalysed by vanillate/3-O-methylgallate O-demethylase (ligM, K15066).
* 4-Nitrophenyl phosphate => 4-Nitrophenol. Reaction R03024: 4-Nitrophenyl phosphate + H2O <=> 4-Nitrophenol + Orthophosphate [EC 3.1.3.1, 3.1.3.2, 3.1.3.41]. Catalysed by 4-nitrophenyl phosphatase (K01101). Genes: budding yeast PHO13.
* 4-Nitrophenol => 4-Nitrocatechol. Reaction R03023: 4-Nitrophenol + Oxygen + NADH + H+ <=> 4-Nitrocatechol + NAD+ + H2O [EC 1.14.13.29]. Catalysed by 4-nitrophenol 2-monooxygenase / 4-nitrocatechol 4-monooxygenase, oxygenase component (npcA, K21726); 4-nitrophenol 2-monooxygenase / 4-nitrocatechol 4-monooxygenase, reductase component (npcB, K21727); 4-nitrophenol 2-monooxygenase (nphA1, K29135).
* 4-Nitrocatechol => Benzene-1,2,4-triol. Reaction R05265: 4-Nitrocatechol + Oxygen + 3 H+ <=> Benzene-1,2,4-triol + Nitrite + H2O [EC 1.14.-.-].
* Reaction R06853: Benzene-1,2,4-triol <=> 2-Hydroxy-1,4-benzoquinone [EC 1.1.-.-].
* 2-Hydroxy-1,4-benzoquinone <=> Benzene-1,2,4-triol. Reaction R05399: 2-Hydroxy-1,4-benzoquinone + NADH + H+ <=> Benzene-1,2,4-triol + NAD+ [EC 1.6.5.7]. Catalysed by 2-hydroxy-1,4-benzoquinone reductase (K23529).
* 2-Hydroxy-1,4-benzoquinone => p-Benzoquinone. Reaction R06854: 2-Hydroxy-1,4-benzoquinone <=> p-Benzoquinone + H2O [EC 1.1.-.-].
* p-Benzoquinone => Hydroquinone. Reaction R05244: p-Benzoquinone + NADPH + H+ <=> Hydroquinone + NADP+ [EC 1.6.5.6]. Catalysed by p-benzoquinone reductase (NADPH) (pnpB, K23528).
* Hydroquinone => Benzene-1,2,4-triol. Reaction R06851: Hydroquinone + NADPH + H+ + Oxygen <=> Benzene-1,2,4-triol + NADP+ + H2O [EC 1.14.13.-].
* 4-Nitrophenol => p-Benzoquinone. Reaction R05258: p-Benzoquinone + Nitrite + NADP+ + H2O <=> 4-Nitrophenol + Oxygen + NADPH + H+ [EC 1.14.13.167]. Catalysed by 4-nitrocatechol/4-nitrophenol 4-monooxygenase (pnpA, K21725).
* Reaction R03791: (S)-Mandelate <=> (R)-Mandelate [EC 5.1.2.2]. Catalysed by mandelate racemase (mdlA, K01781).
* (S)-Mandelate => (S)-4-Hydroxymandelate. Reaction R03794: (S)-Mandelate + Tetrahydropteridine + Oxygen <=> (S)-4-Hydroxymandelate + 4a-Hydroxy-5,6,7,8-tetrahydropteridine [EC 1.14.16.6]. Enzyme: mandelate 4-monooxygenase.
* (S)-4-Hydroxymandelate => 4-Hydroxybenzaldehyde. Reaction R02673: (S)-4-Hydroxymandelate + Oxygen <=> 4-Hydroxybenzaldehyde + Hydrogen peroxide + CO2 [EC 1.1.3.19]. Enzyme: 4-hydroxymandelate oxidase (decarboxylating).
* 4-Hydroxybenzaldehyde => 4-Hydroxybenzoate. Reaction R01293: 4-Hydroxybenzaldehyde + NAD+ + H2O <=> 4-Hydroxybenzoate + NADH + H+ [EC 1.2.1.28, 1.2.1.64]. Catalysed by benzaldehyde dehydrogenase (NAD) (xylC, K00141).
* 4-Hydroxybenzaldehyde => 4-Hydroxybenzoate. Reaction R01294: 4-Hydroxybenzaldehyde + NADP+ + H2O <=> 4-Hydroxybenzoate + NADPH + H+ [EC 1.2.1.7, 1.2.1.96]. Enzyme: benzaldehyde dehydrogenase (NADP+).
* (S)-4-Hydroxymandelate => 4-Hydroxyphenylglyoxylate. Reaction R04160: (S)-4-Hydroxymandelate + Acceptor <=> 4-Hydroxyphenylglyoxylate + Reduced acceptor [EC 1.1.99.31]. Catalysed by (S)-mandelate dehydrogenase (mdlB, K15054).
* 4-Hydroxyphenylglyoxylate => 4-Hydroxybenzaldehyde. Reaction R02672: 4-Hydroxyphenylglyoxylate <=> 4-Hydroxybenzaldehyde + CO2 [EC 4.1.1.7]. Catalysed by benzoylformate decarboxylase (mdlC, K01576).
* Parathion => Paraoxon. Reaction R05259: Parathion + [Reduced NADPH---hemoprotein reductase] + Oxygen <=> Paraoxon + [Oxidized NADPH---hemoprotein reductase] + Sulfur + H2O [EC 1.14.14.1]. Catalysed by cytochrome P450 / NADPH-cytochrome P450 reductase (cypD_E, CYP102A, K14338).
* Paraoxon => 4-Nitrophenol + Diethylphosphoric acid. Reaction R05548: Paraoxon + H2O <=> Diethylphosphoric acid + 4-Nitrophenol [EC 3.1.8.1]. Enzyme: aryldialkylphosphatase.
* 4-Carboxy-4'-sulfoazobenzene => 4-Aminobenzenesulfonate + 4-Aminobenzoate. Reaction R05277: 4-Aminobenzenesulfonate + 4-Aminobenzoate <=> 4-Carboxy-4'-sulfoazobenzene + 4 H+ [EC 1.7.1.-].
* 4-Aminobenzoate => 4-Hydroxyaniline. Reaction R02561: 4-Aminobenzoate + Oxygen + NADH + H+ <=> 4-Hydroxyaniline + CO2 + NAD+ + H2O [EC 1.14.13.27]. Enzyme: 4-aminobenzoate 1-monooxygenase.
* 4-Hydroxyaniline => p-Benzoquinone. Reaction R06852: 4-Hydroxyaniline + H2O <=> p-Benzoquinone + Ammonia [EC 1.4.-.-].
* 4-Aminobenzoate => 4-Hydroxyaniline. Reaction R02562: 4-Aminobenzoate + Oxygen + NADPH + H+ <=> 4-Hydroxyaniline + CO2 + NADP+ + H2O [EC 1.14.13.27]. Enzyme: 4-aminobenzoate 1-monooxygenase.
* 4-Aminobenzoate => 3,4-Dihydroxybenzoate. Reaction R05280: 3,4-Dihydroxybenzoate + Ammonia <=> 4-Aminobenzoate + Oxygen + 2 H+ [EC 1.14.12.-].
* 4-Aminobenzenesulfonate => 4-Sulfocatechol. Reaction R05279: 4-Aminobenzenesulfonate + Oxygen + 2 H+ <=> 4-Sulfocatechol + Ammonia [EC 1.14.12.-].
* 4-Sulfocatechol => 3-Sulfomuconate. Reaction R05278: 4-Sulfocatechol + Oxygen <=> 3-Sulfomuconate [EC 1.13.11.-].
* Reaction R05394: 3-Sulfomuconate <=> 4-Sulfolactone [EC 5.5.1.-].
* 4-Sulfolactone => 2-Maleylacetate. Reaction R05420: 4-Sulfolactone + H2O <=> HSO3- + 2-Maleylacetate + H+ [EC 3.1.1.92]. Catalysed by 4-sulfomuconolactone hydrolase (K20990).
* Parathion => Aminoparathion. Reaction R05346: Parathion + 3 Reduced acceptor <=> Aminoparathion + 3 Acceptor + 2 H2O.
* Aminoparathion => Diethylthiophosphoric acid + 4-Hydroxyaniline. Reaction R05485: Aminoparathion + H2O <=> Diethylthiophosphoric acid + 4-Hydroxyaniline.
* Diethylthiophosphoric acid => Diethylphosphoric acid. Reaction R05486: Diethylthiophosphoric acid + H2O <=> Diethylphosphoric acid + Hydrogen sulfide.
* Nitrobenzene => Nitrosobenzene. Reaction R05401: Nitrobenzene + NADPH + H+ <=> Nitrosobenzene + NADP+ + H2O [EC 1.7.1.16]. Catalysed by nitrobenzene nitroreductase (nbzA, K15057).
* Nitrosobenzene => Hydroxylaminobenzene. Reaction R05400: Nitrosobenzene + NADPH + H+ <=> Hydroxylaminobenzene + NADP+ [EC 1.7.1.16]. Catalysed by nitrobenzene nitroreductase (nbzA, K15057).
* Hydroxylaminobenzene => 2-Aminophenol. Reaction R05383: 2-Aminophenol <=> Hydroxylaminobenzene [EC 5.4.4.1]. Catalysed by (hydroxyamino)benzene mutase (hab, K01865).
* 2-Aminophenol => 2-Aminomuconate semialdehyde. Reaction R05405: 2-Aminophenol + Oxygen <=> 2-Aminomuconate semialdehyde [EC 1.13.11.74]. Catalysed by 2-aminophenol/2-amino-5-chlorophenol 1,6-dioxygenase subunit alpha (amnA, K15058); 2-aminophenol/2-amino-5-chlorophenol 1,6-dioxygenase subunit beta (amnB, K15059).
* Parathion => 4-Nitrophenol + Diethylthiophosphoric acid. Reaction R05421: Parathion + H2O <=> Diethylthiophosphoric acid + 4-Nitrophenol [EC 3.1.8.1]. Enzyme: aryldialkylphosphatase.
* Links Ferulate and Feruloyl-CoA. Reaction R05744: Ferulate + CoA + ATP <=> Feruloyl-CoA + Products of ATP breakdown [EC 6.2.1.34]. Catalysed by trans-feruloyl-CoA synthase (fcs, K12508).
* (R)-Mandelamide => (R)-Mandelate. Reaction R05783: (R)-Mandelamide + H2O <=> (R)-Mandelate + Ammonia [EC 3.5.1.86]. Catalysed by mandelamide amidase (mdlY, K18541).
* (S)-Mandelate => alpha-Oxo-benzeneacetic acid. Reaction R07664: (S)-Mandelate + FMN <=> alpha-Oxo-benzeneacetic acid + Reduced FMN [EC 1.1.99.31]. Catalysed by (S)-mandelate dehydrogenase (mdlB, K15054).
* alpha-Oxo-benzeneacetic acid => Benzaldehyde. Reaction R01764: alpha-Oxo-benzeneacetic acid <=> Benzaldehyde + CO2 [EC 4.1.1.7]. Catalysed by benzoylformate decarboxylase (mdlC, K01576).
* Benzaldehyde => Benzoate. Reaction R01419: Benzaldehyde + NAD+ + H2O <=> Benzoate + NADH + H+ [EC 1.2.1.28]. Catalysed by benzaldehyde dehydrogenase (NAD) (xylC, K00141).
* Benzaldehyde => Benzoate. Reaction R01420: Benzaldehyde + NADP+ + H2O <=> Benzoate + NADPH + H+ [EC 1.2.1.7]. Enzyme: benzaldehyde dehydrogenase (NADP+).
* Phenylboronic acid => Phenol. Reaction R07697: Phenylboronic acid + Oxygen <=> Phenol + Boric acid [EC 1.14.-.-].
* Phenol => Catechol. Reaction R00815: Phenol + Oxygen + NADPH + H+ <=> Catechol + NADP+ + H2O [EC 1.14.13.7]. Catalysed by phenol 2-monooxygenase (NADPH) (K03380).
* Phenol => 4-Hydroxybenzoate. Reaction R01238: 4-Hydroxybenzoate <=> Phenol + CO2 [EC 4.1.1.61]. Catalysed by vanillate/4-hydroxybenzoate decarboxylase subunit C (bsdC, K01612); flavin prenyltransferase (ubiX, bsdB, K03186); 4-hydroxybenzoate decarboxylase subunit C (bsdC, K16239); vanillate/4-hydroxybenzoate decarboxylase subunit D (bsdD, K21759). Genes: budding yeast PAD1; E. coli ubiX.
* Phenol => Phenolic phosphate. Reaction R05625: Phenol + ATP + H2O <=> Phenolic phosphate + AMP + Orthophosphate [EC 2.7.1.238, 2.7.9.-]. Catalysed by phenol phosphorylase subunit alpha (ppsA, K25936); phenol phosphorylase subunit beta (ppsB, K25937); phenol phosphorylase subunit delta gamma (ppsC, K25938).
* Phenolic phosphate => 4-Hydroxybenzoate. Reaction R05603: Phenolic phosphate + CO2 + H2O <=> 4-Hydroxybenzoate + Orthophosphate [EC 4.1.1.123, 6.4.1.-]. Catalysed by phenyl-phosphate phosphatase/carboxylase subunit alpha (ppcA, K25932); phenyl-phosphate phosphatase/carboxylase subunit beta (ppcB, K25933); phenyl-phosphate phosphatase/carboxylase subunit gamma (ppcC, K25934); phenyl-phosphate phosphatase/carboxylase subunit delta (ppcD, K25935).
* Aniline => Catechol. Reaction R07700: Aniline + Oxygen <=> Catechol + Ammonia [EC 1.14.-.-].
* Nitrobenzene => Catechol. Reaction R07706: Nitrobenzene + Oxygen + NADH + H+ <=> Catechol + Nitrite + NAD+ [EC 1.14.12.23]. Catalysed by naphthalene 1,2-dioxygenase ferredoxin component (nahAb, nagAb, K14578); naphthalene 1,2-dioxygenase subunit alpha (nahAc, ndoB, K14579); naphthalene 1,2-dioxygenase subunit beta (nahAd, ndoC, K14580); naphthalene 1,2-dioxygenase ferredoxin reductase component (nahAa, nagAa, K14581).
* o-Nitrobenzoate => o-Hydroxylaminobenzoate. Reaction R07727: o-Nitrobenzoate + 2 NADPH + 2 H+ <=> o-Hydroxylaminobenzoate + 2 NADP+ + H2O [EC 1.7.1.-]. Catalysed by 2-nitrobenzoate nitroreductase (nbaA, K15055).
* Reaction R07730: o-Hydroxylaminobenzoate <=> 3-Hydroxyanthranilate [EC 5.4.99.-]. Catalysed by 2-hydroxylaminobenzoate mutase (nbaB, K15056).
* o-Hydroxylaminobenzoate => Anthranilate. Reaction R07734: o-Hydroxylaminobenzoate + 2 H+ <=> Anthranilate + H2O [EC 1.4.-.-].
* Cyclopropanecarboxylate => Cyclopropanecarboxyl-CoA. Reaction R07828: Cyclopropanecarboxylate + CoA + ATP <=> Cyclopropanecarboxyl-CoA + ADP + Orthophosphate [EC 6.2.1.-].
* Reaction R07829: Cyclopropanecarboxyl-CoA <=> Crotonoyl-CoA [EC 5.5.1.-].
* Crotonoyl-CoA => (S)-3-Hydroxybutanoyl-CoA. Reaction R03026: (S)-3-Hydroxybutanoyl-CoA <=> Crotonoyl-CoA + H2O [EC 4.2.1.150, 4.2.1.17]. Catalysed by enoyl-CoA hydratase (paaF, echA, K01692); enoyl-CoA hydratase (ECHS1, K07511); enoyl-CoA hydratase / 3-hydroxyacyl-CoA dehydrogenase / 3,2-trans-enoyl-CoA isomerase (EHHADH, K07514); enoyl-CoA hydratase / long-chain 3-hydroxyacyl-CoA dehydrogenase (HADHA, K07515). Genes: human ECHS1, EHHADH, HADHA; Arabidopsis ECHIA; E. coli paaF.
* Terephthalate => Benzoate. Reaction R07835: Terephthalate + H2O <=> Benzoate + Carbonic acid.
* Thiobenzamide => Thiobenzamide S-oxide. Reaction R07836: Thiobenzamide + Oxygen + NADPH + H+ <=> Thiobenzamide S-oxide + NADP+ + H2O [EC 1.14.13.-]. Catalysed by monooxygenase (ethA, K10215).
* Thiobenzamide S-oxide => Thiobenzamide S,S-dioxide. Reaction R07837: Thiobenzamide S-oxide + NADPH + H+ + Oxygen <=> Thiobenzamide S,S-dioxide + NADP+ + H2O [EC 1.14.13.-]. Catalysed by monooxygenase (ethA, K10215).
* Reaction R07838: Thiobenzamide S,S-dioxide <=> Benzonitrile.
* Benzonitrile => Benzoate. Reaction R05591: Benzonitrile + 2 H2O <=> Benzoate + Ammonia [EC 3.5.5.1]. Catalysed by nitrilase (K01501). Genes: budding yeast NIT1; Arabidopsis NIT2, NIT1, NIT3.
* Benzonitrile => Benzamide. Reaction R05596: Benzonitrile + H2O <=> Benzamide [EC 4.2.1.84]. Catalysed by nitrile hydratase subunit alpha (nthA, K01721); nitrile hydratase subunit beta (nthB, K20807).
* Benzamide => Benzoate. Reaction R05590: Benzamide + H2O <=> Benzoate + Ammonia [EC 3.5.1.4]. Catalysed by amidase (amiE, K01426). Genes: budding yeast AMD2; Arabidopsis AMI1, AT4G34880.
* Syringic acid => 3-O-Methylgallate. Reaction R09270: Syringic acid + Tetrahydrofolate <=> 3-O-Methylgallate + 5-Methyltetrahydrofolate [EC 2.1.1.-]. Catalysed by syringate O-demethylase (desA, K15064).
* 3-O-Methylgallate => 2-Pyrone-4,6-dicarboxylate. Reaction R04280: 3-O-Methylgallate + Oxygen <=> 2-Pyrone-4,6-dicarboxylate + Methanol [EC 1.13.11.8, 1.13.11.-]. Catalysed by protocatechuate 4,5-dioxygenase, alpha chain (ligA, K04100); protocatechuate 4,5-dioxygenase, beta chain (ligB, K04101); 3-O-methylgallate 3,4-dioxygenase (desZ, K15065).
* 2-Pyrone-4,6-dicarboxylate => (1E)-4-Oxobut-1-ene-1,2,4-tricarboxylate. Reaction R04277: 2-Pyrone-4,6-dicarboxylate + H2O <=> (1E)-4-Oxobut-1-ene-1,2,4-tricarboxylate [EC 3.1.1.57]. Catalysed by 2-pyrone-4,6-dicarboxylate lactonase (ligI, K10221).
* 3-O-Methylgallate => Gallate. Reaction R09271: 3-O-Methylgallate + Tetrahydrofolate <=> Gallate + 5-Methyltetrahydrofolate [EC 2.1.1.341]. Catalysed by vanillate/3-O-methylgallate O-demethylase (ligM, K15066).
* Gallate => 1,2,3-Trihydroxybenzene. Reaction R03247: Gallate <=> 1,2,3-Trihydroxybenzene + CO2 [EC 4.1.1.59]. Catalysed by gallate decarboxylase subunit C (lpdC, K22958); gallate decarboxylase subunit B (lpdB, K22959); gallate decarboxylase subunit D (lpdD, K22960).
* Reaction R04297: 1,2,3-Trihydroxybenzene <=> Phloroglucinol [EC 5.4.4.9]. Catalysed by pyrogallol-phloroglucinol isomerase large subunit (athL, K00539); pyrogallol-phloroglucinol isomerase small subunit (bthL, K28789).
* Phloroglucinol => Dihydrophloroglucinol. Reaction R05308: Dihydrophloroglucinol + NADP+ <=> Phloroglucinol + NADPH + H+ [EC 1.3.1.57]. Enzyme: phloroglucinol reductase.
* Dihydrophloroglucinol => 3-Hydroxy-5-oxohexanoate. Reaction R07831: Dihydrophloroglucinol + H2O <=> 3-Hydroxy-5-oxohexanoate [EC 3.7.1.-].
* 3-Hydroxy-5-oxohexanoate => 3-Hydroxy-5-oxohexanoyl-CoA. Reaction R07832: 3-Hydroxy-5-oxohexanoate + Acetyl-CoA <=> 3-Hydroxy-5-oxohexanoyl-CoA + Acetate [EC 2.8.3.8]. Catalysed by acetate CoA/acetoacetate CoA-transferase alpha subunit (atoD, K01034); acetate CoA/acetoacetate CoA-transferase beta subunit (atoA, K01035); acetate CoA-transferase (ydiF, K19709). Genes: E. coli atoD, atoA, ydiF.
* 3-Hydroxy-5-oxohexanoyl-CoA => (S)-3-Hydroxybutanoyl-CoA. Reaction R07833: 3-Hydroxy-5-oxohexanoyl-CoA + CoA <=> (S)-3-Hydroxybutanoyl-CoA + Acetyl-CoA [EC 2.3.1.-].
* Gallate => (1E)-4-Oxobut-1-ene-1,2,4-tricarboxylate. Reaction R09565: Gallate + Oxygen <=> (1E)-4-Oxobut-1-ene-1,2,4-tricarboxylate [EC 1.13.11.57, 1.13.11.8]. Catalysed by gallate dioxygenase (desB, galA, K04099); protocatechuate 4,5-dioxygenase, alpha chain (ligA, K04100); protocatechuate 4,5-dioxygenase, beta chain (ligB, K04101).
* 3-O-Methylgallate => 4-Carboxy-2-hydroxy-6-methoxy-6-oxohexa-2,4-dienoate. Reaction R09272: 3-O-Methylgallate + Oxygen <=> 4-Carboxy-2-hydroxy-6-methoxy-6-oxohexa-2,4-dienoate [EC 1.13.11.8, 1.13.11.-]. Catalysed by protocatechuate 4,5-dioxygenase, alpha chain (ligA, K04100); protocatechuate 4,5-dioxygenase, beta chain (ligB, K04101); 3-O-methylgallate 3,4-dioxygenase (desZ, K15065).
* 4-Carboxy-2-hydroxy-6-methoxy-6-oxohexa-2,4-dienoate => (1E)-4-Oxobut-1-ene-1,2,4-tricarboxylate. Reaction R09273: 4-Carboxy-2-hydroxy-6-methoxy-6-oxohexa-2,4-dienoate + H2O <=> (1E)-4-Oxobut-1-ene-1,2,4-tricarboxylate + Methanol.
* 4-Carboxy-2-hydroxy-6-methoxy-6-oxohexa-2,4-dienoate => 2-Pyrone-4,6-dicarboxylate. Reaction R09274: 4-Carboxy-2-hydroxy-6-methoxy-6-oxohexa-2,4-dienoate <=> 2-Pyrone-4,6-dicarboxylate + Methanol. Non-enzymatic.
* 5,5'-Dehydrodivanillate => 2,2',3-Trihydroxy-3'-methoxy-5,5'-dicarboxybiphenyl. Reaction R09275: 5,5'-Dehydrodivanillate + Oxygen + NADPH + H+ <=> 2,2',3-Trihydroxy-3'-methoxy-5,5'-dicarboxybiphenyl + NADP+ + H2O + Formaldehyde. Catalysed by 5,5'-dehydrodivanillate O-demethylase oxygenase subunit (ligXa, K15060); 5,5'-dehydrodivanillate O-demethylase ferredoxin subunit (ligXc, K24244); 5,5'-dehydrodivanillate O-demethylase ferredoxin reductase subunit (ligXd, K24245).
* 2,2',3-Trihydroxy-3'-methoxy-5,5'-dicarboxybiphenyl => 4-[2-(5-Carboxy-2-hydroxy-3-methoxyphenyl)-2-oxoethylidene]-2-hydroxy-2-pentenedioate. Reaction R09276: 2,2',3-Trihydroxy-3'-methoxy-5,5'-dicarboxybiphenyl + Oxygen <=> 4-[2-(5-Carboxy-2-hydroxy-3-methoxyphenyl)-2-oxoethylidene]-2-hydroxy-2-pentenedioate. Catalysed by OH-DDVA oxygenase (ligZ, K15061).
* 4-[2-(5-Carboxy-2-hydroxy-3-methoxyphenyl)-2-oxoethylidene]-2-hydroxy-2-pentenedioate => 5-Carboxyvanillic acid. Reaction R09277: 4-[2-(5-Carboxy-2-hydroxy-3-methoxyphenyl)-2-oxoethylidene]-2-hydroxy-2-pentenedioate + H2O <=> 5-Carboxyvanillic acid + 4-Methylene-2-oxoglutarate. Catalysed by OH-DDVA meta-cleavage compound hydrolase (ligY, K15062).
* 5-Carboxyvanillic acid => Vanillate. Reaction R09278: 5-Carboxyvanillic acid <=> Vanillate + CO2. Catalysed by 5-carboxyvanillate decarboxylase (ligW, K15063).
* 3-Nitrophenol => 3-Hydroxyaminophenol. Reaction R09288: 3-Nitrophenol + 2 NADH + 2 H+ <=> 3-Hydroxyaminophenol + 2 NAD+ + H2O [EC 1.7.1.-].
* Reaction R06988: 3-Hydroxyaminophenol <=> Aminohydroquinone [EC 5.4.4.3]. Catalysed by 3-(hydroxyamino)phenol mutase (glnA, K20712).
* Aminohydroquinone => Benzene-1,2,4-triol. Reaction R09287: Aminohydroquinone + H2O <=> Benzene-1,2,4-triol + Ammonia.
* Reaction R09284: 3-Hydroxyaminophenol <=> 4-Aminocatechol [EC 5.4.4.3]. Catalysed by 3-(hydroxyamino)phenol mutase (glnA, K20712).
* 4-Aminocatechol => Benzene-1,2,4-triol. Reaction R09285: 4-Aminocatechol + H2O <=> Benzene-1,2,4-triol + Ammonia.
* o-Methoxyphenol => Catechol. Reaction R12301: o-Methoxyphenol + [Reduced NADPH---hemoprotein reductase] + Oxygen <=> Catechol + [Oxidized NADPH---hemoprotein reductase] + Formaldehyde + H2O [EC 1.14.14.-]. Catalysed by aromatic O-demethylase, cytochrome P450 subunit (gcoA, K23526); aromatic O-demethylase, reductase subunit (gcoB, K23527).
* Links 4-Nitrobenzoate and 4-Hydroxylaminobenzoate. Reaction R13557: 4-Nitrobenzoate + 2 NADPH + 2 H+ <=> 4-Hydroxylaminobenzoate + 2 NADP+ + H2O [EC 1.7.1.-]. Catalysed by 4-nitrobenzoate reductase (phnA, K28519).
* Links 4-Hydroxylaminobenzoate and 3,4-Dihydroxybenzoate. Reaction R13558: 4-Hydroxylaminobenzoate + H2O <=> 3,4-Dihydroxybenzoate + Ammonia [EC 4.3.3.-]. Catalysed by 4-hydroxylaminobenzoate lyase (phnB, K28520).
* Reaction R04278: 2-Hydroxy-2-hydropyrone-4,6-dicarboxylate + NAD+ <=> 2-Pyrone-4,6-dicarboxylate + NADH + H+ [EC 1.1.1.312]. Catalysed by 2-hydroxy-4-carboxymuconate semialdehyde hemiacetal dehydrogenase (ligC, K10219).
* Reaction R04279: 2-Hydroxy-2-hydropyrone-4,6-dicarboxylate + NADP+ <=> 2-Pyrone-4,6-dicarboxylate + NADPH + H+ [EC 1.1.1.312]. Catalysed by 2-hydroxy-4-carboxymuconate semialdehyde hemiacetal dehydrogenase (ligC, K10219).
* Reaction R04489: 2-Hydroxy-2-hydropyrone-4,6-dicarboxylate <=> 4-Carboxy-2-hydroxymuconate semialdehyde.

Other orthologs on the map
* feruloyl-CoA hydratase/lyase (ferB, K18383) [EC 4.1.2.61]
* 4-nitrophenol 2-monooxygenase, reductase component (nphA2, K29136) [EC 1.5.1.36]

Other compounds on the map
* 4-Hydroxy-3-methoxyphenyl-beta-hydroxypropanoyl-CoA (C07303)

Name of this pathway: Aminobenzoate degradation
KEGG reference pathway map00627
Class: Metabolism > Xenobiotics biodegradation and metabolism

Modules
* Anthranilate degradation, anthranilate => catechol (M00637)

Related pathways
* Benzoate degradation (map00362)
* Tryptophan metabolism (map00380)

Cross-references
* GO: 0043421
* UMBBD: dcz 2,4-d pcp 2,4,5-t box dca

References
* Fewson CA. Microbial metabolism of mandelate: a microcosm of diversity. FEMS Microbiol Rev 4:85-110 (1988) PMID:3078743
* McLeish MJ et al. Identification and characterization of a mandelamide hydrolase and an NAD(P)+-dependent benzaldehyde dehydrogenase from Pseudomonas putida ATCC 12633. J Bacteriol 185:2451-6 (2003) doi:10.1128/JB.185.8.2451-2456.2003
* Shimao M et al. Characteristics of transposon insertion mutants of mandelic acid-utilizing Pseudomonas putida strain A10L. Biosci Biotechnol Biochem 60:1051-5 (1996) PMID:8782397
* Naidu D and Ragsdale SW. Characterization of a three-component vanillate O-demethylase from Moorella thermoacetica. J Bacteriol 183:3276-81 (2001) doi:10.1128/JB.183.11.3276-3281.2001
* Toraya T et al. Novel pathway for utilization of cyclopropanecarboxylate by Rhodococcus rhodochrous. Appl Environ Microbiol 70:224-8 (2004) doi:10.1128/AEM.70.1.224-228.2004
* PubMed ids linked to this entry: 11344134, 12670968, 14711645, 3078743, 8782397
